Pathway figure: Schematic of the regulation network of RpoX in V
Paper: Alternative Sigma Factor RpoX Is a Part of the RpoE Regulon and Plays Distinct Roles in Stress Responses, Motility, Biofilm Formation, and Hemolytic Activities in the Marine Pathogen Vibrio alginolyticus. Dan Gu, et al. Appl Environ Microbiol. 2019 Jul 15;85(14):e00234-19. PMC6606886, F7

Caption: Schematic of the regulation network of RpoX in V. alginolyticus. Pathway analysis was performed with the Kobas 3.0 algorithm. The various pathways and their respective cellular locations, as well as the regulatory roles of RpoX, are illustrated with arrows (activation) or bar-ended lines (repression) and are discussed in the text. 3P, 3-phosphate; TCA, tricarboxylic acid.
